WBP1
Organism: Homo sapiens
Protein name: WW domain-binding protein 1

Receptors in cell-cell communication lists:
1. CTLA4 (Cytotoxic T-lymphocyte protein 4): listed by NicheNet v2